OOSP2 (Homo sapiens): relations recorded in Comparative Toxicogenomics Database
Gene-to-gene relations here were derived automatically, often by joining two papers through a shared chemical. They need not mean that one gene acts on the other.

OOSP2 is affected by Arsenic [PMID 25304211]; CGP 52608 [PMID 28238834]; aflatoxin B1 [PMID 27153756]; benzo[a]pyrene [PMID 22316170, 27901495]; cadmium atom [PMID 35301059]; valproic acid [PMID 29154799].
OOSP2 is in a complex with RORA.